Organism: Homo sapiens
Location: Membrane; Multi-pass membrane protein
General function: Inorganic ion transport and metabolism
Specific function: Involved in pH regulation to eliminate acids generated by active metabolism or to counter adverse environmental conditions. Major proton extruding system driven by the inward sodium ion chemical gradient. Plays an important role in signal transduction
Domains: Na_H_Exchanger (PF00999)

Associated metabolites:
Sodium

Gene Ontology:
Component: membrane part; cell part; intrinsic to membrane; integral to membrane
Function: inorganic cation transmembrane transporter activity; hydrogen ion transmembrane transporter activity; monovalent inorganic cation transmembrane transporter activity; transmembrane transporter activity; solute:hydrogen antiporter activity; solute:cation antiporter activity; cation transmembrane transporter activity; sodium:hydrogen antiporter activity; ion transmembrane transporter activity; substrate-specific transmembrane transporter activity; monovalent cation:hydrogen antiporter activity; transporter activity
Process: regulation of biological quality; biological regulation; establishment of localization; transport; monovalent inorganic cation transport; regulation of ph; monovalent inorganic cation homeostasis; cation homeostasis; ion transport; cation transport; homeostatic process; chemical homeostasis; ion homeostasis; transmembrane transport; sodium ion transport

References:
PMID 15489334, PMID 9933641, PMID 7759094, PMID 15699339

Protein: Sodium/hydrogen exchanger 5 (gene SLC9A5, UniProt Q14940, HMDBP03047, locus 16q22.1); also called NHE-5, Na(+)/H(+) exchanger 5, Solute carrier family 9 member 5